Reaction: 1,7-Dimethyluric acid = 1,7-dimethylxanthine + H2O
Not balanced or not checked.

The same reaction in each source database:
- ModelSEED: H2O + Paraxanthine = 2 H+ + 1,7-Dimethyluric acid

Names: rxn972_c; unspecific monooxygenase
EC numbers: 1.14.14.1 (unspecific monooxygenase)
Source identifiers: ModelSEED rxn32335
MetaNetX MNXR180141
